NAD(+) biosynthesis in Bacillus thuringiensis subsp. konkukian (strain 97-27)

Class: Cofactor biosynthesis

Sub-pathway: deamido-NAD(+) from nicotinate D-ribonucleotide
Step 1 of 1: Probable nicotinate-nucleotide adenylyltransferase, gene nadD (BT9727_4068), UniProt Q6HDJ0, EC 2.7.7.18
  nicotinate beta-D-ribonucleotide + ATP + H(+) = deamido-NAD(+) + diphosphate [RHEA:22860]
  Evidence for the pathway: by sequence model

Sub-pathway: NAD(+) from deamido-NAD(+) (ammonia route)
Step 1 of 1: NH(3)-dependent NAD(+) synthetase, gene nadE (BT9727_1826), UniProt Q6HJW8, EC 6.3.1.5
  deamido-NAD(+) + NH4(+) + ATP = AMP + diphosphate + NAD(+) + H(+) [RHEA:21188]
  Function: Catalyzes the ATP-dependent amidation of deamido-NAD to form NAD. Uses ammonia as a nitrogen source.
  Evidence for the pathway: by sequence model

Sub-pathway: quinolinate from L-kynurenine
Step 2 of 3: Kynureninase, gene kynU (BT9727_2523), UniProt Q6HHX7, EC 3.7.1.3
  L-kynurenine + H2O = anthranilate + L-alanine + H(+) [RHEA:16813]
  3-hydroxy-L-kynurenine + H2O = 3-hydroxyanthranilate + L-alanine + H(+) [RHEA:25143]
  Cofactors: pyridoxal 5'-phosphate
  Evidence for the pathway: by sequence model

Sub-pathway: quinolinate from iminoaspartate
Step 1 of 1: Quinolinate synthase, gene nadA (BT9727_4162), UniProt Q6HD97, EC 2.5.1.72
  iminosuccinate + dihydroxyacetone phosphate => quinolinate + phosphate + 2 H2O + H(+) [RHEA:25888]
  Cofactors: [4Fe-4S] cluster
  Location: Cytoplasm
  Evidence for the pathway: by sequence model
